Curated chemical-gene interactions, Comparative Toxicogenomics Database
Organism: Oryctolagus cuniculus

Effects on cell and tissue processes:
- the compound inhibits the reaction [Acetylcholine results in decreased positive regulation of potassium ion export across plasma membrane], in Carotid Arteries (PMID 27421582)
- the compound results in decreased positive regulation of potassium ion export across plasma membrane, in Carotid Arteries (PMID 27421582)

Compound: iberiotoxin (MeSH C064719)
